Rapeseed oil: biotransformation pathway (enviPath, EAWAG-SOIL)

Under aerobic conditions, degradation of fatty acids may occur by beta-oxidation, with a consequent chain-length reduction by multiples of 2-carbon units. The normal operation of the beta-oxidation system is common to all microorganisms. Simple alkanoic and alkenoic acids undergo beta-oxidation readily. Ester formation does take place with aliphatic carboxilic acids in microorganisms. In soil, the only significant reaction of the ester group is hydrolysis reaction. The microbial hydrolysis of ester is catalysed by hydrolases. Many of these may be extracelullar as well as intracellular. Extracellular enzymes may not normally diffuse into soil environment. They can remain tightly bound to the microoganisms either within the cell wall or on the outside of cytoplasmatic membrane. However, when the microorganisms are grown in solution culture substantial diffusion does occur and the enzymes can be isolated from these cultures. If the esters, are lipids (glycerol ester s of fatty acids) or waxes (monoalchol ester of fatty acids), enzymic hydrolysis can occur very readily. These compounds are among the most highly reduced substrates available to microogansims and, as such, are potential sources of energy. Other degradation reactions mediated by soil microorganisms can occur in the hydrocarbon chain and are summarised as follows: 1.- long chain fatty alkanoic acids and related compound also undergo omega-hydroxylation, i.e hydroxylation at the opposite end of the chain. Fatty acids and related compounds also undergo omega-1 hydroxylation. Where both omega and omega-1 positions are available for hydroxylation, the relative portions of the hydroxylation products depend upon the substrate chain length and to some extent on the nature of the polar terminal group. The relative importance of beta-oxidation and omega or omega-1 hydroxylation depends upon the chain length of the acid. Implications are that acids longer that C16 –C18-alkanoic acids are near the optimum length for hydroxylation. Acids longer than this are largely (C19-C20) or completely (C22-C24) metabolised by beta-oxidation to a chain more favourable for hydroxylation. Acids shorter than C16 are too short for efficient hydroxylation and are largely metabolized by way of beta oxidation. 2.- Unsaturated aliphatic hydrocarbons serve as substrates for a wide variety of microorganisms. The molecule may be oxidised at a terminal methyl or methylen group, it may be oxidised at the double bond, multiple double bonds may be isomerised to conjugated systems, and double bonds may be reduced Oxidative attack at a terminal methyl group appears to be the major degradation pathway for unsaturated aliphatic hydrocarbons. The corresponding -unsaturated acids and primary alcohols are products of this reaction. Oxidation at the terminal methylene group and double bond of unsaturated aliphatic hydrocarbons can lead to a variety of products. Some of these reactions lead to cleavage of the molecule at the double bond., while others lead to the addition of an atom of oxygen or two hydroxyl groups to the ethylenic linkage.